Compound: Avermectin B2a monosaccharide
KEGG compound C11973

[Properties]
- Formula: C41H62O12
- Exact mass: 746.4241
- Mol weight: 746.92

[Reactions]
- Avermectin B2a aglycone + dTDP-L-oleandrose <=> Avermectin B2a monosaccharide + dTDP (R06484, EC 2.4.1.-)
- Avermectin B2a monosaccharide + dTDP-L-oleandrose <=> Avermectin B2a + dTDP (R06485, EC 2.4.1.-)

[Pathways]
- Biosynthesis of 12-, 14- and 16-membered macrolides (map00522)

[Classification]
- Lipids > PK  Polyketides > PK04 Macrolides and lactone polyketides

[Cross-references]
- PubChem: 14134
- ChEBI: 29542
- NIKKAJI: J2.778.612J
